Reaction: cyanide + 2,4-dimethylbenzaldehyde = (2S)-Hydroxy-(2,4-dimethylphenyl)acetonitrile
Not balanced or not checked.
Compounds:
- cyanide (MNXM1107738; chebi:17514), CN, charge -1, SMILES [C-]#N
- 2,4-dimethylbenzaldehyde (MNXM116411; chebi:178624), C9H10O, charge 0, SMILES CC1=CC(C)=C(C=O)C=C1
- (2S)-Hydroxy-(2,4-dimethylphenyl)acetonitrile (MNXM1137214; sabiorkM:31463)

The same reaction in each source database:
- SABIO-RK: Cyanide + 2,4-Dimethylbenzaldehyde = (2S)-Hydroxy-(2,4-dimethylphenyl)acetonitrile

Names: (S)-hydroxynitrile lyase
EC numbers: 4.1.2.47 ((S)-hydroxynitrile lyase)
Source identifiers: SABIO-RK 15356
MetaNetX MNXR194816
